MNXR122202: RXN-8253.c

Reaction: UNKNOWN = tropinone
Not balanced or not checked.
Compounds:
- UNKNOWN (MNXM1104964; seedM:cpd28297)
- tropinone (MNXM1595; chebi:57851), C8H14NO, charge 1, SMILES C[NH+]1[C@@H]2CC[C@H]1CC(=O)C2

The same reaction in each source database:
- ModelSEED rxn24722 (RXN-8253.c): UNKNOWN = Tropinone
